Organism: Homo sapiens
Type: enzyme
EC: 2.8.3.5
Location: Mitochondrion matrix
General function: Involved in CoA-transferase activity
Specific function: Key enzyme for ketone body catabolism. Transfers the CoA moiety from succinate to acetoacetate. Formation of the enzyme-CoA intermediate proceeds via an unstable anhydride species formed between the carboxylate groups of the enzyme and substrate.
Domains: CoA_trans (PF01144)

Reactions:
Succinyl-CoA+a 3-oxo acid = Succinic acid + a 3-oxoacyl-CoA (experimental data)
reaction R00410 (experimental data)

Pathways:
2-Methyl-3-Hydroxybutryl CoA Dehydrogenase Deficiency (SMP00137); 3-Hydroxy-3-Methylglutaryl-CoA Lyase Deficiency (SMP00138); 3-hydroxyisobutyric acid dehydrogenase deficiency (SMP00521); 3-hydroxyisobutyric aciduria (SMP00522); 3-Methylcrotonyl Coa Carboxylase Deficiency Type I (SMP00237); 3-Methylglutaconic Aciduria Type I (SMP00139); 3-Methylglutaconic Aciduria Type III (SMP00140); 3-Methylglutaconic Aciduria Type IV (SMP00141); Beta-Ketothiolase Deficiency (SMP00173); Butanoate metabolism (map00650); Butyrate Metabolism (SMP00073); Isobutyryl-coa dehydrogenase deficiency (SMP00523); Isovaleric acidemia (SMP00524); Isovaleric Aciduria (SMP00238); Ketone Body Metabolism (SMP00071); Maple Syrup Urine Disease (SMP00199); Methylmalonate Semialdehyde Dehydrogenase Deficiency (SMP00384); Methylmalonic Aciduria (SMP00200); Propionic Acidemia (SMP00236); Succinyl CoA: 3-ketoacid CoA transferase deficiency (SMP00569); succinyl-CoA degradation; Synthesis and degradation of ketone bodies (map00072); Valine, leucine and isoleucine degradation (map00280); Valine, leucine and isoleucine degradation (map00280)

Associated metabolites:
Acetoacetyl-CoA; Acetoacetic acid; Succinic acid (PMID 15388917); Succinyl-CoA

Gene Ontology:
Biological process: cellular lipid metabolic process; ketone body catabolic process
Cellular component: mitochondrial matrix
Component: mitochondrion; intracellular membrane-bounded organelle; membrane-bounded organelle; organelle
Function: catalytic activity; transferase activity; coa-transferase activity; transferase activity, transferring sulfur-containing groups
Molecular function: 3-oxoacid CoA-transferase activity; protein homodimerization activity
Process: metabolic process; catabolic process; cellular catabolic process; ketone body catabolic process

References:
PMID 15489334, PMID 8751852, PMID 10964512, PMID 9671268

Protein: Succinyl-CoA:3-ketoacid coenzyme A transferase 1, mitochondrial (gene OXCT1, UniProt P55809, HMDBP00712, locus 5p13.1); also called 3-oxoacid-CoA transferase 1, SCOT-s, Somatic-type succinyl-CoA:3-oxoacid-CoA-transferase, 3-oxoacid CoA-transferase 1, Somatic-type succinyl-CoA:3-oxoacid CoA-transferase